PRNP
Organism: Homo sapiens
Protein name: Alternative prion protein

Receptors in cell-cell communication lists:
1. ADGRG6 (Adhesion G protein-coupled receptor G6): listed by CellChatDB v2, CellPhoneDB v5, ConnectomeDB2025, ICELLNET v2; ADGRG signalling; cell-cell contact; ligand-receptor; Adhesion GPCR; PMID 31462748, 28968187, 27501152
2. NCAM1 (Neural cell adhesion molecule 1): listed by ConnectomeDB2025, NicheNet v2; inferred from the human pair; PMID 11743735
3. TNFRSF25 (Tumor necrosis factor receptor superfamily member 25): listed by Cellinker (via LIANA), NicheNet v2
4. NRP1 (Neuropilin-1): listed by ConnectomeDB2025; inferred from the human pair; PMID 15695515